actein
Mus musculus, Comparative Toxicogenomics Database, MeSH C096064

Interactions in context:
- actein inhibits the reaction [Tetrachlorodibenzodioxin results in increased expression of AHR protein] (PMID 28836330)
- actein inhibits the reaction [Tetrachlorodibenzodioxin results in increased expression of AHRR protein] (PMID 28836330)
- actein inhibits the reaction [Tetrachlorodibenzodioxin results in decreased expression of ALPL mRNA] (PMID 28836330)
- actein inhibits the reaction [Tetrachlorodibenzodioxin results in decreased expression of ALPL protein] (PMID 28836330)
- actein inhibits the reaction [Tetrachlorodibenzodioxin results in increased expression of CYP1A1 protein] (PMID 28836330)
- actein inhibits the reaction [Tetrachlorodibenzodioxin results in decreased expression of IBSP mRNA] (PMID 28836330)
- actein inhibits the reaction [Tetrachlorodibenzodioxin results in increased expression of MAPK3 mRNA] (PMID 28836330)
- actein inhibits the reaction [Tetrachlorodibenzodioxin results in increased expression of NFKB1 mRNA] (PMID 28836330)
- actein inhibits the reaction [Tetrachlorodibenzodioxin results in increased expression of SOD2 mRNA] (PMID 28836330)
- actein inhibits the reaction [Tetrachlorodibenzodioxin results in decreased expression of SOD3 mRNA] (PMID 28836330)
- actein inhibits the reaction [Tetrachlorodibenzodioxin results in decreased expression of SP7 mRNA] (PMID 28836330)

Effects on cell and tissue processes:
- actein inhibits the reaction [Tetrachlorodibenzodioxin results in increased membrane lipid catabolic process], in Osteoblasts, Cell Line (PMID 28836330)
- actein inhibits the reaction [[Tetrachlorodibenzodioxin results in increased membrane lipid catabolic process] which results in increased oxidation of Cardiolipins], in Osteoblasts, Cell Line (PMID 28836330)
- actein inhibits the reaction [Tetrachlorodibenzodioxin results in increased negative regulation of biomineral tissue development], in Osteoblasts, Cell Line (PMID 28836330)
- actein inhibits the reaction [Tetrachlorodibenzodioxin results in increased negative regulation of cell population proliferation], in Osteoblasts, Cell Line (PMID 28836330)
- actein inhibits the reaction [Tetrachlorodibenzodioxin results in increased negative regulation of collagen biosynthetic process], in Osteoblasts, Cell Line (PMID 28836330)
- actein inhibits the reaction [Tetrachlorodibenzodioxin results in increased positive regulation of apoptotic process], in Osteoblasts, Cell Line (PMID 28836330)
- actein inhibits the reaction [Tetrachlorodibenzodioxin results in increased positive regulation of autophagy], in Osteoblasts, Cell Line (PMID 28836330)
- actein inhibits the reaction [Tetrachlorodibenzodioxin results in increased positive regulation of cytosolic calcium ion concentration], in Osteoblasts, Cell Line (PMID 28836330)
- actein inhibits the reaction [Tetrachlorodibenzodioxin results in decreased positive regulation of mitochondrial membrane potential], in Osteoblasts, Cell Line (PMID 28836330)
- actein inhibits the reaction [Tetrachlorodibenzodioxin results in increased positive regulation of reactive oxygen species biosynthetic process], in Osteoblasts, Cell Line (PMID 28836330)
